BAK1 (BCL2-antagonist/killer 1)
Signalling relations curated in SPIKE. Organism: Homo sapiens.

Member of: BAK-MFN2 (complex); BAX fam (family)
Upstream: MCL1 inhibits (-) BAK1 by physical interaction [Willis 2005, PMID 15901672]
Upstream: BAK1 activates (+) BAK1 by physical interaction [Moldoveanu 2006, PMID 17157251]
Upstream: BID activates (+) BAK1 by physical interaction [Wei 2000, PMID 10950869]
Upstream: BCL2L2 inhibits (-) BAK1 by physical interaction [Holmgreen 1999, PMID 10381646] [Zhai 2008, PMID 18178565] [Willis 2005, PMID 15901672]
Upstream: BCL2 inhibits (-) BAK1 by physical interaction [Huang 1998, PMID 9463381]
Upstream: BCL2L11 activates (+) BAK1 by physical interaction [Letai 2002, PMID 12242151]
Upstream: BCL2L1 inhibits (-) BAK1 by physical interaction [Degterev 2001, PMID 11175750] [Zhai 2008, PMID 18178565]
Upstream: VDAC2 inhibits (-) BAK1 by physical interaction [Cheng 2003, PMID 12881569]
Upstream: ERBB4 activates (+) BAK1 by physical interaction [Naresh 2008, PMID 18676864]
Upstream: MFN1 activates (+) BAK1 by physical interaction [Waxman 2009, PMID 19168699]
Upstream: BCL2 inhibits (-) the BAK1-MFN2 interaction by physical interaction, acting on BAK1 [Waxman 2009, PMID 19168699]
Upstream: BCL2 activates (+) the BAK1-MFN1 interaction by indirect, acting on BAK1 [Waxman 2009, PMID 19168699]
Upstream: MIR125B1 inhibits (-) BAK1 by mrna stability [Zhou 2010, PMID 20460378]
Upstream: SH3GLB1 activates (+) BAK1 by physical interaction [Takahashi 2005, PMID 16227588]
Downstream: BAK1 activates (+) BAK1 by physical interaction [Moldoveanu 2006, PMID 17157251]
Downstream: BAK1 activates (+) VDAC1 by physical interaction [Shimizu 1999, PMID 10365962]
Downstream: BAK1 activates (+) AIFM1 by indirect [van Loo 2002, PMID 12232790]
Downstream: BAK1 activates (+) HTRA2 by indirect [van Loo 2002, PMID 12232790]
Downstream: BAK1 activates (+) ENDOG by indirect [van Loo 2002, PMID 12232790]
Downstream: BAK1 activates (+) BAX by physical interaction [Sundararajan 2001, PMID 11571294]
Downstream: BAK1 activates (+) CYCS by indirect [Wei 2001, PMID 11326099] [van Loo 2002, PMID 12232790]
Downstream: BAK1 activates (+) DIABLO by indirect [van Loo 2002, PMID 12232790]
Interacts with: TP53 (IP) [PMID 16713569]; AKAP13 (IP) [PMID 17353931]; MFN1 [PMID 19168699]; DFFA (Y2H) [PMID 17145710, 17353931]; FBL (Y2H) [PMID 17145710, 17353931]; FRYL (IP) [PMID 17353931]; MFN2 [PMID 19168699]; VDAC2 (IP) [PMID 16189514, 17353931]; VDAC1 [PMID 9843949]; UBE3A [PMID 9881696]; SRRM2 (Y2H) [PMID 17145710, 17353931]; HSPD1 (IP) [PMID 16189514]; DCHS1 (IP) [PMID 17353931]; BID (Y2H) [PMID 17145710]; BCL2A1 (IP) [PMID 16189514]; BCL2L1 (IP) [PMID 16189514]; BCL2 (Y2H) [PMID 17145710]; BAX (IP) [PMID 15901672, 16189514, 16439990]; BAK1 (IP) [PMID 15901672, 16439990]; BAK1 (IP) [PMID 15901672, 16439990]; AICDA (IP) [PMID 17353931]; ACTR2 (Y2H) [PMID 17145710, 17353931]; MYCBP2 (Y2H) [PMID 17145710, 17353931]; MCL1 (Y2H) [PMID 15901672, 17145710, 19968986]; KRT31 (Y2H) [PMID 17145710, 17353931]